UDP-N-acetyl-D-glucosamine:chitin 4-beta-N-acetylglucosaminyl-transferase
KEGG reaction R06028

[Equation]
beta-1,4-Poly-N-acetyl-D-glucosamine(n) + UDP-N-acetyl-D-glucosamine <=> beta-1,4-Poly-N-acetyl-D-glucosamine(n+1) + UDP

[Enzymes]
chitin synthase (EC 2.4.1.16)

[Orthologs]
chitin synthase (CHS1, K00698): budding yeast CHS3, CHS2, CHS1

[Comment]
Same as: R02335
